Reaction: (E,E)-Piperoyl-CoA + Piperidine <-> Coenzyme A + N-[(E,E)-Piperoyl]piperidine (SABIO-RK)